Synthesis, metabolism and anticancer mechanism of vitamin D
The role of vitamin D in ovarian cancer: epidemiology, molecular mechanism and prevention. Hui Guo, et al. J Ovarian Res. 2018;11:71. PMC6114234, Fig. 1

Synthesis, metabolism and anticancer mechanism of vitamin D. Sunlight, specifically ultraviolet-B radiation, converts 7-dehydrocholesterol (7-DHC) into vitamin D3 in the skin. Vitamin D3 then enters the blood stream as complexes with vitamin D binding protein (DBP) and albumin. Liver mitochondrial and microsomal 25-hydroxylases (25-OHases), encoded by the gene CYP27A1, carry out the first hydroxylation of vitamin D to form 25(OH)D3. 25(OH)D3 is then 1a-hydroxylated by mitochondrial 1a-hydroxylase (1a-OHase) encoded by the CYP27B1 gene to form 1a,25(OH)2D3 in the kidneys and other tissues. The vitamin D receptor (VDR) is a member of the nuclear receptor family that regulates gene transcription by forming a hetero-dimer with RXR, which binds to vitamin D-response elements (VDRE) in the promoter regions of target genes. Several 1,25(OH)2D3 target genes have been reported multiple molecular pathways of anti-tumor actions of 1,25(OH)2D3 in ovarian cancer. These include (1) the up-regulation of cyclin-dependent kinase(CDK) inhibitors P21 and P27 and the subsequent inhibition of G1/S checkpoint; (2) G2/M arrest by 1,25(OH)2D3 through the induction of GADD45; (3) the inhibition of tumor angiogenesis due to suppressive effects on the expression of HIF-1/VEGFR pathway; (4) the suppression of invasion and metastasis via the up-regulation of E-cadherin and the down-regulation of β-catenin; (5) the induction of cell apoptosis by the suppression of hTERT mRNA transcription which miR-498 was a primary target gene of 1,25(OH)2D3; (6) the down-regulation of the expression of COX-1 and COX-2 to inhibit the inflammatory process; (7) 1,25(OH)2D3 can induce a slow increase of Ca2+ that activates CaMKK-β, a Ca2+-activated kinase that was identified as a direct activator of AMPK. DNA-damage-inducible transcript 4 (DDIT4) played a critical role in the cellular response to cell metabolism by the mTOR pathway

Possible Homo sapiens genes, matched automatically to the figure's text: DBP, CYP24A1, CYP27B1, CYP27A1, VDR, CA1, CTNNB1, MT-CO1, MTOR
